icatibant
Homo sapiens, Comparative Toxicogenomics Database, MeSH C065679

Icatibant results in increased activity of protein:
- MAPK3 (PMID 11139431)

Icatibant results in decreased expression of protein:
- PLAT (PMID 16321614)

Interactions in context:
- icatibant binds to and results in decreased activity of BDKRB2 protein (PMID 10666510)
- icatibant inhibits the reaction [FR 190997 binds to and results in increased activity of BDKRB2 protein] (PMID 15140628)
- icatibant inhibits the reaction [KNG1 protein alternative form binds to and results in increased activity of BDKRB2 protein] (PMID 15140628)
- FR 173657 inhibits the reaction [icatibant results in increased activity of MAPK3 protein] (PMID 11139431)

Effects on cell and tissue processes:
- icatibant inhibits the reaction [KNG1 protein modified form results in increased positive regulation of membrane depolarization], in HEK293 Cells (PMID 23054060)
- icatibant inhibits the reaction [candesartan results in increased vasodilation], in Radial Artery (PMID 12654707)
